Organism: Allochromatium vinosum (strain ATCC 17899 / DSM 180 / NBRC 103801 / NCIMB 10441 / D) (Chromatium vinosum)

Sub-pathway: CoA from (R)-pantothenate
Step 4 of 5: Phosphopantetheine adenylyltransferase, gene coaD (Alvin_2885), UniProt P71154, EC 2.7.7.3
  (R)-4'-phosphopantetheine + ATP + H(+) = 3'-dephospho-CoA + diphosphate [RHEA:19801]
  Cofactors: Mg(2+)
  Location: Cytoplasm
  Evidence for the pathway: by sequence model

Pathway: coenzyme A biosynthesis (cofactor biosynthesis) in Allochromatium vinosum (strain ATCC 17899 / DSM 180 / NBRC 103801 / NCIMB 10441 / D) (Chromatium vinosum).
